# 1,3,5,7,9,11,13-Pentadecaheptaene
KEGG compound C21358

[Properties]
- Formula: C15H18
- Exact mass: 198.1409
- Mol weight: 198.30

[Reactions]
- 3-Hydroxyhexadeca-4,6,8,10,12,14-hexaenoyl-[acp] <=> 1,3,5,7,9,11,13-Pentadecaheptaene + CO2 + Acyl-carrier protein (R11436)

[Pathways]
- Biosynthesis of enediyne antibiotics (map01059)
- Biosynthesis of secondary metabolites (map01110)

[Cross-references]
- PubChem: 319902593
